Text mining of the figure suggests these Homo sapiens genes: PCNA, POLN, POLK

Caption: Model of regulation of the length of D-loop extension by PCNA and choice of polymerase. HR can act on diverse substrates (e.g., DSBs formed by DNA-damaging agents or ssDNA gaps left behind replication fork). Irrespective of the inputs, HR proceeds by formation of D-loop, representing a common structure formed by an invading strand of the broken DNA into homologous template sequence, in order to copy the missing information. We propose that presence of PCNA on the D-loop might target the appropriate polymerase and determine the outcome of HR by regulating the extension length. When loaded, PCNA promotes a long extension track by Pol δ. In the absence of PCNA, on the other hand, Pol η may extend the D-loop generating shorter extension tracks, which could correlate with use in the gap repair and template switch events. The length of the extension might also be important for synthesis-dependent strand-annealing (SDSA) or double-strand break repair (DSBR), which are characterized, respectively, by displacement of the extended D-loop or stabilization of D-loop by second capture. PCNA loading may thus represent a regulatory point for appropriate choice of pathway. Alternatively, break-induced replication can take place when a second end of DSB is absent.
Paper: Role of PCNA and TLS polymerases in D-loop extension during homologous recombination in humans. Marek Sebesta, et al. DNA Repair (Amst). 2013 Sep;12(9):691-698. PMC3744802, Fig. 5
Pathway figure: Model of regulation of the length of D-loop extension by PCNA and choice of polymerase
